# Glutathione S-transferase (gene GSTA4, UniProt Q32L24, BMDBP01258)

Organism: Bos taurus
Type: enzyme
General function: Involved in glutathione transferase activity

## Associated metabolites
Glutathione